EC 3.1.3.58: sugar-terminal-phosphatase (BRENDA)
KEGG pathways: Aminobenzoate degradation; Biosynthesis of secondary metabolites; Fructose and mannose metabolism; Galactose metabolism; Glycerolipid metabolism; Glycine, serine and threonine metabolism; Glycolysis / Gluconeogenesis; Microbial metabolism in diverse environments; Starch and sucrose metabolism
MetaCyc pathways: 1,3-propanediol biosynthesis (engineered); D-sorbitol biosynthesis I; L-serine biosynthesis II; erythritol biosynthesis II; gluconeogenesis III; glucose and glucose-1-phosphate degradation; mannitol biosynthesis; mannitol cycle
BRENDA pathways: degradation of aromatic, nitrogen containing compounds; serine metabolism

Protein in Lacticaseibacillus casei: Cl-16 [London 1985]
Natural substrates and products in Lacticaseibacillus casei: D-glucose 6-phosphate + H2O -> D-glucose + phosphate (key component of the futile xylitol cycle) [London 1985]; D-xylitol-5-phosphate + H2O -> D-xylitol + phosphate (relative activity 34%) [London 1985]
Substrates and products in Lacticaseibacillus casei: 2-Deoxy-D-glucose 6-phosphate + H2O -> 2-Deoxy-D-glucose + phosphate (relative activity 75%) [London 1985]; 3-phosphoglycerate + H2O -> glycerate + phosphate (relative activity 4%) [London 1985]; 6-phosphogluconate + H2O -> gluconate + phosphate (relative activity 69%) [London 1985]; alpha-glycerophosphate + H2O -> glycerol + phosphate (relative activity 50%) [London 1985]; beta-D-glucose-1,6-diphosphate + H2O -> beta-D-glucose + phosphate (relative activity 56%) [London 1985]; D-erythrose-4-phosphate + H2O -> D-erythrose + phosphate (relative activity 69%) [London 1985]; D-fructose-1,6-diphosphate + H2O -> D-fructose + phosphate (relative activity 16%) [London 1985]; D-fructose-1-phosphate + H2O -> D-fructose + phosphate (relative activity 8%) [London 1985]; D-fructose-6-phosphate + H2O -> D-fructose + phosphate (relative activity 47%) [London 1985]; D-galactose-1-phosphate + H2O -> D-galactose + phosphate (relative activity 8%) [London 1985]; D-galactose-6-phosphate + H2O -> D-galactose + phosphate (relative activity 11%) [London 1985]; D-glucosamine-6-phosphate + H2O -> D-glucosamine + phosphate (relative activity 28%) [London 1985]; D-glucose 6-phosphate + H2O -> D-glucose + phosphate (relative activity 100%) [London 1985]; D-glucose-1-phosphate + H2O -> D-glucose + phosphate (relative activity 3%) [London 1985]; D-mannose 6-phosphate + H2O -> D-mannose + phosphate (relative activity 80%) [London 1985]; D-ribitol-5-phosphate + H2O -> D-ribitol + phosphate (relative activity 15%) [London 1985]; D-ribose 5-phosphate + H2O -> D-ribose + phosphate (relative activity 53%) [London 1985]; D-sedoheptulose-7-phosphate + H2O -> sedoheptulose + phosphate (relative activity 34%) [London 1985]; D-sorbitol-6-phosphate + H2O -> D-sorbitol + phosphate (relative activity 33%) [London 1985]; D-xylose-1-phosphate + H2O -> D-xylose + phosphate (relative activity 3%) [London 1985]; mannitol-1-phosphate + H2O -> D-mannitol + phosphate (relative activity 16%) [London 1985]; little or no affinity for substrates phosphorylated at the C-1 position, acts on sugars and polyols phosphorylated on the terminal carbon, with a preference for sugars with a D-erythro-configuration, phosphatase activity and substrate specificity are regulated by some components associated with the cytoplasmic membrane, no activity detected with mannose-1-phosphate, maltose-1-phosphate, 2-phosphoglycerate, ribose-1-phosphate, phosphoenolpyruvate, beta-glycerophosphate, phosphothreonine, phosphoserine, and para-nitrophenyl phosphate [London 1985]
Substrates and products in Lacticaseibacillus casei: o-nitrophenyl D-galactose-6-phosphate + H2O -> o-nitrophenyl D-galactose + phosphate (relative activity 6%) [London 1985]
Metals and ions in Lacticaseibacillus casei: Co2+ (5 mM, divalent cation required for maximal activity, doubles the rate of glucose 6-phosphate hydrolysis) [London 1985]; Mg2+ (5 mM, divalent cation required for maximal activity, triples the rate of glucose 6-phosphate hydrolysis) [London 1985]; Mn2+ and Ni2+ have no effect on enzyme activity [London 1985]
Inhibitors (-) in Lacticaseibacillus casei: Fe2+ [London 1985]; Zn2+ [London 1985]
Specific activity in Lacticaseibacillus casei: 0.154 µmol/min/mg (2-deoxyglucose 6-phosphate as substrate) [London 1985]
Localisation in Lacticaseibacillus casei: cytoplasm (phosphatase activity and substrate specificity are regulated by some components associated with the cytoplasmic membrane) [London 1985]
Subunits in Lacticaseibacillus casei: dimer (2 * 32000, SDS-PAGE) [London 1985]
Molecular weight in Lacticaseibacillus casei: 32000 Da (2 * 32000, SDS-PAGE) [London 1985]; 62000 Da (gel filtration) [London 1985]
pH optimum in Lacticaseibacillus casei: 5.5-6 [London 1985]
Purification in Lacticaseibacillus casei: partial [London 1985]

Protein in Thermotoga maritima: TM_1254 (Q9X0Y1) [Kuznetsova 2005]
Substrates and products in Thermotoga maritima: 2-Deoxy-D-glucose 6-phosphate + H2O -> 2-Deoxy-D-glucose + phosphate [Kuznetsova 2005]; D-fructose 6-phosphate + H2O -> D-fructose + phosphate [Kuznetsova 2005]; D-mannose 6-phosphate + H2O -> D-mannose + phosphate [Kuznetsova 2005]; erythrose 4-phosphate + H2O -> erythrose + phosphate [Kuznetsova 2005]; p-nitrophenyl phosphate + H2O -> p-nitrophenol + phosphate [Kuznetsova 2005]
Metals and ions in Thermotoga maritima: Co2+ (activates) [Kuznetsova 2005]; Mg2+ (activates) [Kuznetsova 2005]; Mn2+ (activates) [Kuznetsova 2005]; Ni2+ (activates) [Kuznetsova 2005]
KM in Thermotoga maritima: 0.1526 mM for erythrose 4-phosphate (+/- 0.055) [Kuznetsova 2005]; 0.2 mM for fructose 6-phosphate (+/- 0.02) [Kuznetsova 2005]
Specific activity in Thermotoga maritima: 2.63 µmol/min/mg (+/- 0.56, erythrose 4-phosphate) [Kuznetsova 2005]
Stability in Thermotoga maritima: stable [Kuznetsova 2005]
Storage in Thermotoga maritima: 4°C, 5% glycerol, 0.5 M NaCl, pH 7.5, no loss in activity after several months [Kuznetsova 2005]

Protein in Lacticaseibacillus casei Cl-16: Cl-16 [London 1985]
Substrates and products in Lacticaseibacillus casei Cl-16: 2-Deoxy-D-glucose 6-phosphate + H2O -> 2-Deoxy-D-glucose + phosphate (relative activity 75%) [London 1985]; 3-phosphoglycerate + H2O -> glycerate + phosphate (relative activity 4%) [London 1985]; D-glucose 6-phosphate + H2O -> D-glucose + phosphate (relative activity 100%) [London 1985]; D-ribose 5-phosphate + H2O -> D-ribose + phosphate (relative activity 53%) [London 1985]; little or no affinity for substrates phosphorylated at the C-1 position, acts on sugars and polyols phosphorylated on the terminal carbon, with a preference for sugars with a D-erythro-configuration, phosphatase activity and substrate specificity are regulated by some components associated with the cytoplasmic membrane, no activity detected with mannose-1-phosphate, maltose-1-phosphate, 2-phosphoglycerate, ribose-1-phosphate, phosphoenolpyruvate, beta-glycerophosphate, phosphothreonine, phosphoserine, and para-nitrophenyl phosphate [London 1985]

References:
[London 1985] London, J.; Hausman, S.Z.; Thompson, J. Characterization of a membrane-regulated sugar phosphate phosphohydrolase from Lactobacillus casei (1985), J. Bacteriol., 163, 951-956.
[Kuznetsova 2005] Kuznetsova, E.; Proudfoot, M.; Sanders, S.A.; Reinking, J.; Savchenko, A.; Arrowsmith, C.H.; Edwards, A.M.; Yakunin, A.F. Enzyme genomics: Application of general enzymatic screens to discover new enzymes (2005), FEMS Microbiol. Rev., 29, 263-279.